Complex: Interleukin-24 receptor-ligand complex, type 1
Organism: Homo sapiens
Complex Portal accession: CPX-10310
Also called: IL24-IL20RA-DIRS1 complex; ST16-IL20RA-IL20RB complex; MDA7-IL20RA-IL20RB complex
Assembly: Heterotrimer

Pleiotropic cytokine-receptor complex with diverse roles in immune response, tissue homeostasis, host defense, and oncogenesis. Cytokine binding to its receptor complex initiates signalling, primarily triggering the JAK/STAT pathway recruiting JAK1/Tyk2 and STAT1(P42224) and STAT3(P40763) to mediate cell differentiation, proliferation and apoptosis, but it can also utilise the MAPK pathway to mediate tumour suppressive effects. IL24 is expressed in a variety of immune cells as well as epithelial cells such as keratinocytes and fibroblasts. Elevated levels of IL24 is associated with many pro-inflammatory and autoimmune diseases such as psoriasis and rheumatoid arthiritis but it can also play a protective anti-inflammatory role such as in multiple sclerosis where IL24 deficiency leads to experimental autoimmune encephalomyelitis.

Properties: IL24 signals through two types of receptor complexes: a type 1 (this complex) and a type 2 (CPX-10311). It is unclear whether there is a difference in cellular responses elicited by the two types of receptor complexes.

Gene Ontology: receptor complex (GO:0043235); cytokine receptor activity (GO:0004896); apoptotic process (GO:0006915); cellular response to interleukin-4 (GO:0071353); regulation of cell population proliferation (GO:0042127)

Components:
- IL24 (Interleukin-24, UniProt Q13007), 1 copy
- IL20RB (Interleukin-20 receptor subunit beta, UniProt Q6UXL0), 1 copy
- IL20RA (Interleukin-20 receptor subunit alpha, UniProt Q9UHF4), 1 copy

Reactome: R-HSA-8987038
Evidence: biological system reconstruction evidence based on inference from background scientific knowledge used in manual assertion (ECO:0005547)
References: PMID 27271601, PMID 35054813